Curated chemical-gene interactions, Comparative Toxicogenomics Database
Organism: Homo sapiens

Interactions in context:
- the compound inhibits the reaction [Arginine Vasopressin results in increased activity of AVPR1A protein] (PMID 31323226)

Effects on cell and tissue processes:
- the compound inhibits the reaction [[Arginine Vasopressin results in increased activity of AVPR1A protein] which results in increased positive regulation of phospholipase C-activating G protein-coupled receptor signaling pathway], in CHO Cells (PMID 31323226)

Compound: vasopressin, 1-(1-mercaptocyclohexaneacetic acid)-2-(O- methyl-L-tyrosine)-8-L-arginine- (MeSH C025043)
